A compound

## Properties
  Formula: C2H6N4O
  Exact mass: 102.0542
  Mol weight: 102.10

## Reactions
  this compound + H2O <=> Guanidine + Ammonia + CO2 (R13625, EC 3.5.1.139)
  this compound + H2O <=> Guanidine + Carbamate (R13627, EC 3.5.1.139)

## Pathways
  Atrazine degradation (map00791)
  Microbial metabolism in diverse environments (map01120)

This compound is Guanylurea.
KEGG compound C23126
Also called: Dicyandiamidine

## Cross-references
  CAS: 141-83-3
  PubChem: 522705642
